BTN2A2 (Homo sapiens): relations recorded in Comparative Toxicogenomics Database

BTN2A2 is affected by 2,3,7,8-tetrachlorodibenzodioxine [PMID 22298810]; N(alpha)-methyl-L-tryptophan [PMID 31054353]; Resveratrol [PMID 23557933]; aflatoxin B1 [PMID 27153756]; all-trans-retinoic acid [PMID 16788091, 23724009]; bis(2-ethylhexyl) phthalate [PMID 31163220]; carbamazepine [PMID 25979313]; copper(II) sulfate [PMID 19549813]; crocidolite asbestos [PMID 25351596]; doxorubicin [PMID 29803840]; formaldehyde [PMID 23649840]; fragrance [PMID 24768652]; hydrogen peroxide [PMID 20044591]; silicon dioxide [PMID 25351596]; sodium arsenite [PMID 17879257]; trichostatin A [PMID 28542535]; valproic acid [PMID 23179753, 25979313, 27188386]; vorinostat [PMID 27188386].